Organism: Homo sapiens
Category: Metabolite Pathway / Metabolic

Description:
Dimetotiazine is a drug that is not metabolized by the human body as determined by current research and biotransformer analysis. Dimetotiazine passes through the liver and is then excreted from the body mainly through the kidney.

Proteins:
Solute carrier organic anion transporter family member 1B1 (SLCO1B1, Q9Y6L6)

Compounds and other labels in the diagram:
Liver

References:
PMID 29126136, PMID 10358072, PMID 10601278, PMID 10644574

Pathway: Dimetotiazine Drug Metabolism (SMP0130906, PW132574)